# Solifenacin
KEGG drug group DG00481

Class
* Neuropsychiatric agent
* DG01491  Muscarinic cholinergic receptor antagonist
* Metabolizing enzyme substrate
* DG01633  CYP3A/CYP3A4 substrate
* DG02913  CYP3A4 substrate

Members
* D08522  Solifenacin (INN)
* D01269  Solifenacin succinate (JAN/USAN/INN)  <JP/US>

Comment
* ATC code: G04BD08
